Organism: Oryza sativa

Steps, following the curated links (steps without a link are placed after those that make their inputs):

Step 1. Conversion of L-Phe into phenylpyruvate utilizing pyruvate
Reaction: L-Phe + PYR → phenylpyruvate + L-Ala
Compartment: cytosol
Where:
  L-Phe = L-phenylalanine zwitterion
  PYR = pyruvate
  phenylpyruvate = keto-phenylpyruvic acid
  L-Ala = L-alanine zwitterion
Leads to: step 2

Step 2. Conversion of cytosolic phenylpyruvate into phenylacetaldehyde
Reaction: phenylpyruvate → CO2 + Phenylacetaldehyde
Compartment: cytosol
Enzyme or catalyst: PDC, phenylpyruvate decarboxylase activity (EC 4.1.1.43)
Where:
  PDC = any of PDC2, PDC3
Follows, from another pathway: aromatic amino acid transferase
Leads to: step 3

Step 3. Conversion of cytosolic phenylacetaldehyde into phenylethanol
Reaction: Phenylacetaldehyde + NADH → NAD+ + 2-phenylethanol
Compartment: cytosol
Enzyme or catalyst: ADH, alcohol dehydrogenase (NAD+) activity (EC 1.1.1.1)
Where:
  ADH = any of ADH (ADH2), ADH (Os02g0815500)

Step 4. Conversion of L-Phe into phenylpyruvate utilizing 2-oxo-glutarate
Reaction: L-Phe + 2OG → L-Glu + phenylpyruvate
Compartment: cytosol
Enzyme or catalyst: aminotransferase / tyrosine aminotransferase, aromatic-amino-acid:2-oxoglutarate transaminase activity (EC 2.6.1.57)
Where:
  2OG = 2-oxoglutarate(2-)
  L-Glu = L-glutamate(1-)
  aminotransferase / tyrosine aminotransferase = any of aminotransferase / tyrosine transaminase (LOC4329098), aminotransferase / tyrosine transaminase (Os02g0302700), aminotransferase / tyrosine transaminase (Os11g0552000), aminotransferase / tyrosine transaminase (OsNAAT4), aminotransferase / tyrosine transaminase (Os11g0644800)

Participating genes (9): ADH2, LOC4329098, Os02g0302700, Os02g0815500, Os11g0552000, Os11g0644800, OsNAAT4, PDC2, PDC3

Pathway: Phenylalanine degradation III
Plant Reactome R-OSA-1119267; GO: L-phenylalanine catabolic process (GO:0006559)

Part of: Amino acid catabolism

Catabolic pathway for phenylalanine in plants remains largely elusive since no phenylalanine hydroxylase homolog has been found in higher plants. However, the evidence from feeding experiments with different species of higher plants indicates that phenylalanine is not degraded to any great extent (Mazelis, 1980). It is important to mention that a unique folate-dependent phenylalanine hydroxylase localized in chloroplasts has been identified in non-flowering plants (Pribat et al., 2010). In yeast, first step is performed by either of two aromatic amino acid transaminases. Aromatic amino acid aminotransferase is the main catabolic enzyme, and accepts 2-oxo-3-phenylpropanoate, pyruvate or 4-hydroxyphenylpyruvate, but not 2-oxoglutarate, as the amino acceptor. Reaction utilizing 2-oxoglutarate as the amino acceptor has also been demonstrated, and is likely catalyzed by aromatic amino acid aminotransferase.
Data source: RiceCyc
PMID: 26384576, 20959559